Relations of Homo sapiens INPP1 in Comparative Toxicogenomics Database, through Pathway Commons
Gene-to-gene relations here were derived automatically, often by joining two papers through a shared chemical. They need not mean that one gene acts on the other.

INPP1 has its expression controlled by NOG [PMID 27188386].
INPP1 has its state changed by AQP7 [PMID 11972053, 32406909]; AQP9 [PMID 11972053, 19341753, 32406909]; AS3MT [PMID 28537708, 32406909]; CTSL [PMID 23968587, 32406909]; CXCL8 [PMID 25435355, 28238931]; GSTO1 [PMID 16930657, 32406909]; HSPA1A [PMID 25435355, 31730894]; PNP [PMID 12928150, 19248796, 32406909]; SLCO1B1 [PMID 16479312, 32406909].
INPP1 is affected by (-)-demecolcine [PMID 23649840]; 17beta-estradiol [PMID 31614463]; 5-aza-2'-deoxycytidine [PMID 23300844]; CGP 52608 [PMID 28238834]; Glyphosate [PMID 17984146]; N(alpha)-methyl-L-tryptophan [PMID 31054353]; Vincristine [PMID 23649840]; Zinc deficiency [PMID 18593933]; acrolein [PMID 32699268]; aflatoxin B1 [PMID 20106945, 21632981, 21641981, 27153756]; all-trans-retinoic acid [PMID 21934132, 33167477]; alpha-pinene [PMID 32699268]; antimycin A [PMID 33512557]; aristolochic acid A [PMID 33212167]; arsenite(3-) [PMID 32406909]; belinostat [PMID 27188386]; benzene [PMID 19162166]; benzo[a]pyrene [PMID 20106945, 21632981, 25435355, 26238291, 27901495, 32234424 and 1 more]; bisphenol A [PMID 30903817]; carbamazepine [PMID 25979313]; carcinogenic agent [PMID 22269147]; cisplatin [PMID 21151649, 23300844, 27392435, 27594783]; copper(II) sulfate [PMID 19549813]; cyclosporin A [PMID 20106945, 25562108]; dexamethasone [PMID 12782123].
INPP1 is affected by dorsomorphin [PMID 27188386]; ethyl methanesulfonate [PMID 23649840]; formaldehyde [PMID 23649840]; ivermectin [PMID 32959892]; leflunomide [PMID 28988120]; methyl methanesulfonate [PMID 23649840]; ozone [PMID 32699268]; paracetamol [PMID 21420995, 33387578]; phenylmercury acetate [PMID 26272509, 27188386]; rotenone [PMID 33512557]; silicon dioxide [PMID 25895662]; sulforaphane [PMID 26833863]; sunitinib [PMID 31533062]; testosterone [PMID 33359661]; trichostatin A [PMID 15901671, 24935251]; tunicamycin [PMID 22378314]; valproic acid [PMID 15901671, 28001369, 29154799]; volatile organic compound [PMID 32699268].
INPP1 is in a complex with G3BP1; RORA.